hdac6 (ZFIN:ZDB-GENE-030131-3232)
Organism: Danio rerio
Type: Gene Ontology causal activity model

Annotated activities:
- hdac6 acts causally upstream of or within definitive hemopoiesis [mutant phenotype: PMID 24240475]
- hdac6 acts causally upstream of or within angiogenesis [genetic interaction: PMID 21847094]
- hdac6 acts causally upstream of or within hematopoietic progenitor cell differentiation [mutant phenotype: PMID 24240475]
- hdac6 acts causally upstream of or within protein deacetylation [genetic interaction: PMID 21847094]
- hdac6 has not acetylspermidine deacetylase activity [direct assay: PMID 28516954]
- hdac6 has potassium ion binding [direct assay: PMID 27454931]
- hdac6 has protein lysine deacetylase activity [direct assay: PMID 28516954]
- hdac6 has tubulin deacetylase activity [direct assay: PMID 27454931]
- hdac6 has zinc ion binding [direct assay: PMID 27454931]